MNXR199690: transmembrane protease serine 2

Reaction: a [peptide] with a C-terminal L-arginine (MNXM1563040) + N-terminal L-alpha-amino-acid residue (MNXM729029) = a peptide with an internal L-arginine (MNXM1563042) + H2O (WATER)
Mass and charge balanced.
EC numbers: 3.4.21.122 (transmembrane protease serine 2)

The same reaction in each source database:
- MetaCyc RXN-22980: a peptide with an internal L-arginine + H2O => a [peptide] with a C-terminal L-arginine + a peptide
